Organism: Homo sapiens
Source: TRRUST v2
Content: regulatory links found by sentence-based text mining and checked by hand

Activated targets (5):
- CDKN1B (cyclin dependent kinase inhibitor 1B): PMID 12842839
- E2F1 (E2F transcription factor 1): PMID 12947120
- HSD3B2 (hydroxy-delta-5-steroid dehydrogenase, 3 beta- and steroid delta-isomerase 2): PMID 15666793, 15208301, 20083153, 23874725
- MMP2 (matrix metallopeptidase 2): PMID 22551568
- TIMP2 (TIMP metallopeptidase inhibitor 2): PMID 22551568

Repressed targets (5):
- CCNA2 (cyclin A2): PMID 12842839
- TNF (tumor necrosis factor): PMID 19213954
- MDM2 (MDM2 proto-oncogene): PMID 17139261
- RNF7 (ring finger protein 7): PMID 22159226
- BABAM2 (BRISC and BRCA1 A complex member 2): PMID 22159226

Targets, direction not stated (5):
- STAR (steroidogenic acute regulatory protein): PMID 20083153
- CYP11A1 (cytochrome P450 family 11 subfamily A member 1): PMID 20083153
- SERPINE1 (serpin family E member 1): PMID 12506026
- FASLG (Fas ligand): PMID 14563113
- CYP17A1 (cytochrome P450 family 17 subfamily A member 1): PMID 20083153

Transcription factor: NR4A1 (nuclear receptor subfamily 4 group A member 1)
